MNXR203938: reaction in the MetaNetX namespace

Reaction: (R)-3-hydroxy-cis-palm-9-eoyl-[acyl-carrier protein] (MNXM1563584) = trans-3-cis-9-palmitoleoyl-[acyl-carrier protein] (MNXM1564103) + H2O (WATER)
Not balanced or not checked.
Compounds:
- (R)-3-hydroxy-cis-palm-9-eoyl-[acyl-carrier protein] (MNXM1563584; vmhM:3hcpalm9eACP), C27H49N2O9PS*, charge -1, SMILES [*]OP(=O)([O-])OCC(C)(C)C(O)C(=O)NCCC(=O)NCCSC(=O)CC(O)CCCCCC=CCCCCCC
- trans-3-cis-9-palmitoleoyl-[acyl-carrier protein] (MNXM1564103; vmhM:t3c9palmeACP), C27H47N2O8PS*, charge -1, SMILES [*]OP(=O)([O-])OCC(C)(C)C(O)C(=O)NCCC(=O)NCCSC(=O)CC=CCCCCC=CCCCCCC
- H2O (WATER; mnx:WATER), H2O, charge 0, SMILES [H]O[H]

The same reaction in each source database:
- VMH 3HAD161: (R)-3-hydroxy-cis-palm-9-eoyl-[acyl-carrier protein] => Water + trans-3-cis-9-palmitoleoyl-[acyl-carrier protein]
